MNXR204682: reaction in the MetaNetX namespace

Reaction: efavirenz (MNXM51852) [side 1] = efavirenz (MNXM51852) [side 2]
Mass and charge balanced. Transport between compartments.
Compounds:
- efavirenz (MNXM51852; chebi:119486), C14H9ClF3NO2, charge 0, SMILES O=C1NC2=C(C=C(Cl)C=C2)[C@@](C#CC2CC2)(C(F)(F)F)O1

The same reaction in each source database:
- VMH EFVte: Efavirenz [cytosol] => Efavirenz [extracellular]
- VMH EFVtepp: Efavirenz [cytosol] => Efavirenz [periplasm]
- VMH EFVtex: Efavirenz [extracellular] => Efavirenz [periplasm]
